# hsa-miR-1229-5p

Organism: Homo sapiens
Source: miRTarBase
Content: experimentally tested microRNA to target interactions; genes are those of the organism named

Weak evidence from HITS-CLIP, PMID 23313552 (2):
- APP (amyloid beta precursor protein)
- JARID2 (jumonji and AT-rich interaction domain containing 2)

Weak evidence from HITS-CLIP, PMID 23824327 (6):
LGALSL, LETM2, BBS1, DCX, BCL10, NPR1

Weak evidence from HITS-CLIP, PMID 27418678 (1):
- SON (SON DNA and RNA binding protein)

Weak evidence from PAR-CLIP, PMID 20371350 (3):
- DCAF10 (DDB1 and CUL4 associated factor 10)
- L2HGDH (L-2-hydroxyglutarate dehydrogenase)
- ZNF689 (zinc finger protein 689)

Weak evidence from PAR-CLIP, PMID 21572407 (5):
- UBXN2A (UBX domain protein 2A)
- FAM229B (family with sequence similarity 229 member B)
- PRRG4 (proline rich and Gla domain 4)
- ZNF678 (zinc finger protein 678)
- PARP1 (poly(ADP-ribose) polymerase 1)

Weak evidence from PAR-CLIP, PMID 22012620 (5):
ANKRD13C-DT, MTRNR2L10, MTRNR2L11, MTRNR2L3, MTRNR2L7

Weak evidence from PAR-CLIP, PMID 22100165 (2):
- CDR1 (cerebellar degeneration related 1)
- NUFIP2 (nuclear FMR1 interacting protein 2)

Weak evidence from PAR-CLIP, PMID 23446348 (7):
- FEM1B (fem-1 homolog B)
- H2BC7 (H2B clustered histone 7)
- H3C10 (H3 clustered histone 10)
- NNT (nicotinamide nucleotide transhydrogenase)
- PSMG2 (proteasome assembly chaperone 2)
- YWHAZ (tyrosine 3-monooxygenase/tryptophan 5-monooxygenase activation protein zeta)
- ZNRF2 (zinc and ring finger 2)

Weak evidence from PAR-CLIP, PMID 23592263 (11):
ARIH2, BCL3, BTG2, BZW1, GNL1, PHYKPL, REL, TAOK1, TNPO2, UBE2Q1, ZFYVE9

Weak evidence from PAR-CLIP, PMID 24398324 (3):
- KCTD10 (potassium channel tetramerization domain containing 10)
- ODF2L (outer dense fiber of sperm tails 2 like)
- ORC4 (origin recognition complex subunit 4)

Weak evidence from PAR-CLIP, PMID 26701625 (10):
- PEA15 (proliferation and apoptosis adaptor protein 15)
- NACC1 (nucleus accumbens associated 1)
- VPS26B (VPS26 retromer complex component B)
- MLX (MAX dimerization protein MLX)
- TK1 (thymidine kinase 1)
- HOXA7 (homeobox A7)
- NFIC (nuclear factor I C)
- PTPN9 (protein tyrosine phosphatase non-receptor type 9)
- MDFI (MyoD family inhibitor)
- DAB2IP (DAB2 interacting protein)

Weak evidence from PAR-CLIP, PMID 27292025 (3):
- IGSF8 (immunoglobulin superfamily member 8)
- TLN1 (talin 1)
- LDLR (low density lipoprotein receptor)
